SLC2A1
Type: protein
Organism: Homo sapiens
Identifier: P11166
Protein name: Solute carrier family 2, facilitated glucose transporter member 1

Curated causal relations that act on it:
AKT (protein family: AKT1, AKT2, AKT3) increases the expression of SLC2A1 by transcriptional regulation (indirect).
  Evidence (PMID 8940145; Homo sapiens): The constitutively active akt also increased the synthesis of the ubiquitously expressed glucose transporter 1. The increased glucose influx in the 3t3-l1 adipocytes directed lipid but not glycogen synthesis

AKT1 (RAC-alpha serine/threonine-protein kinase) increases the expression of SLC2A1 by transcriptional regulation (indirect).
  Evidence (PMID 8940145; Homo sapiens): The constitutively active akt also increased the synthesis of the ubiquitously expressed glucose transporter 1. The increased glucose influx in the 3t3-l1 adipocytes directed lipid but not glycogen synthesis

HIF-1 complex (complex: ARNT, HIF1A) increases the expression of SLC2A1 by transcriptional regulation.
  Evidence (PMID 27692180; Homo sapiens): HIF-1 promotes glycolysis by transcriptionally upregulating GLUT1, GLUT3, HK1, and HK2. HIF-1 also suppresses oxidative phosphorylation by the upregulation of gene expression of BNIP3, BNIP3L, LDHA, and PDK1. In addition, HIF-1 can inhibit apoptosis by suppressing the expression of BID.

HIF-1 complex (complex: ARNT, HIF1A) up-regulates the quantity of SLC2A1 by transcriptional regulation.
  Evidence (PMID 11120745; Rattus norvegicus): Collectively these results indicate that H-Ras up-regulates the glut1 promoter, at least in part, by increasing HIF-1alpha protein levels leading to transactivation of promoter through the HIF-1 binding site.

MYC (Myc proto-oncogene protein) up-regulates the quantity of SLC2A1 by transcriptional regulation.
  Evidence (PMID 10823814; Rattus norvegicus): C-Myc directly transactivates genes encoding GLUT1, phosphofructokinase, and enolase and increases glucose uptake in Rat1 fibroblasts. Nuclear run-on studies confirmed that the GLUT1 transcriptional rate is elevated by c-Myc. Our findings suggest that overexpression of the c-Myc oncoprotein deregulates glycolysis through the activation of several components of the glucose metabolic pathway.

SP1 (Transcription factor Sp1) increases the expression of SLC2A1 by transcriptional regulation (indirect).
  Evidence (PMID 9148896; Mus musculus): These data suggest a regulatory model in which MyoD activation during myogenesis causes the down-regulation of Sp1, which contributes to the repression of GLUT1 gene transcription and, therefore, leads to the reduction in GLUT1 expression and glucose transport.

YAP1 (Transcriptional coactivator YAP1) increases the expression of SLC2A1 by transcriptional regulation (indirect).
  Evidence (PMID 30348863): Transcriptomic and metabolomic analyses reveal that Yap regulates expression of glucose transporter glut1, causing decreased glucose uptake and use for nucleotide biosynthesis in yap-/- mutants, and impaired glucose tolerance in adults.

STOM (Stomatin) down-regulates the activity of SLC2A1 by binding.
  Evidence (PMID 10562431; Homo sapiens): Similar to the results obtained in the RBC, Glut1 and stomatin immunoprecipitated with each other in lysates of Clone 9 cells. The above results suggest that stomatin is closely associated with Glut1 in the plasma membrane and that overexpression of stomatin results in a depression in the basal rate of glucose transport.

TP53 (Cellular tumor antigen p53) represses the expression of SLC2A1 by transcriptional regulation.
  Evidence (PMID 27692180; Homo sapiens): P53 regulates basal expression of AIF and SCO2 and facilitates oxidative phosphorylation. The expression of GLUT1, GLUT4, and HK2 is negatively regulated by p53, whereas TIGAR expression is induced by p53. The net result of p53-mediated regulation of these glycolytic enzymes is the suppression of glycolysis. In addition, p53 directly binds and inhibits G6PD activity and downregulates the pentose phosphate pathway.